Amino sugar and nucleotide sugar metabolism and Starch and sucrose metabolism in Kluyveromyces lactis NRRL Y-1140
Subsystem of OptFlux repository model iOD907, a genome-scale metabolic model of Kluyveromyces lactis NRRL Y-1140. It holds 1 reaction and 1 gene.

- C00002 ATP + C02336 beta-D-Fructose → C05345_beta-D-Fructose 6-phosphate_C6H13O9P + C00008 ADP in the cytoplasmic. R03920 C3 (ATP+beta-D-Fructose=>ADP+beta-D-Fructose6-phosphate) (EC 2.7.1.1, 2.7.1.4), encoded by RAG5_KLLA0D11352g.